dolabralexins biosynthesis

Organisms with evidence: Oryza sativa, Physcomitrium patens, Zea mays, Arabidopsis thaliana
Source: MetaCyc

Reactions in order:
1. geranylgeranyl diphosphate => (-)-ent-copalyl diphosphate (EC 5.5.1.13; 5.5.1.13-RXN)
   enzyme: ent-copalyl diphosphate synthase [Oryza sativa], encoded by CPS1 (Os02g0278700), Cyc2 (Os02g0571100)
   enzyme: ent-kaurene synthase [Physcomitrella patens], encoded by CPS/KS (Pp1s130_5V6.1)
   enzyme: ent-copalyl diphosphate synthase [Zea mays], encoded by AN2 (ZEAMMB73_Zm00001d029648)
   enzyme: ent-copalyl diphosphate synthase [Arabidopsis thaliana], encoded by CPS (At4g02780); located in chloroplast
2. (-)-ent-copalyl diphosphate => dolabradiene + diphosphate (EC 4.2.3.196; RXN-19635)
   enzyme: dolabradiene synthase [Zea mays], encoded by KSL4 (ZEAMMB73_Zm00001d032858)
3. dolabradiene + oxygen + a reduced [NADPH-hemoprotein reductase] => 15,16-epoxydolabrene + H2O + an oxidized [NADPH-hemoprotein reductase] (EC 1.14.14.159; RXN-19636)
   enzyme: dolabradiene monooxygenase [Zea mays], encoded by CYP71Z16 (ZEAMMB73_Zm00001d014136), CYP71Z18 (ZEAMMB73_Zm00001d014134)
4. 15,16-epoxydolabrene + oxygen + a reduced [NADPH-hemoprotein reductase] => 3β-hydroxy-15,16-epoxydolabrene + H2O + an oxidized [NADPH-hemoprotein reductase] (EC 1.14.14.159; RXN-19637)
   enzyme: epoxydolabrene monooxygenase [Zea mays], encoded by CYP71Z16 (ZEAMMB73_Zm00001d014136), CYP71Z18 (ZEAMMB73_Zm00001d014134)
5. 3β-hydroxy-15,16-epoxydolabrene + H2O => 3β,15,16-trihydroxydolabrene (EC 3.3.2.-; RXN-19638)
   no enzyme is linked to this step in the database

Genes (8): CPS1, CPS/KS, AN2, Cyc2, CPS, KSL4, CYP71Z16, CYP71Z18

Identifier: PWY-7994
Synonyms: dolabradiene-derived diterpenes biosynthesis
Pathway class: Diterpenoid Biosynthesis
Linked pathways: geranylgeranyl diphosphate -> geranylgeranyl diphosphate biosynthesis
Expected taxonomic range: Viridiplantae
Expected taxonomic range: Viridiplantae
